rac1 cell motility signaling pathway
Signed pathway graph from BioCarta. Organism: Homo sapiens.
Genes (15): ARFIP2, CADM1, CDK5, CFL1, LIMK1, MAP3K1, MYL2, MYLK, PAK1, PDGFRA, PLD1, PPP1R12B, RAC1, RPS6KB1, WASF1

- guanosine 5`-triphosphate activates or gives rise to (+) nucleoside diphosphate; RAC1
- GAP activates or gives rise to (+) RAC1
- MYLK activates or gives rise to (+) MYL2
- PDGFRA activates or gives rise to (+) PI3K
- PI3K activates or gives rise to (+) PIP3
- PIP2 activates or gives rise to (+) PIP3
- PIP3 activates or gives rise to (+) IGSF4
- IGSF4 activates or gives rise to (+) RAC1
- PPP1R12B activates or gives rise to (+) MYL2
- MYL2 promotes (+) negative regulation of phosphorylation (process)
- Rho GEFs activates or gives rise to (+) RAC1
- RAC1 activates or gives rise to (+) p35/CDK5; PLD1; MAP3K1; ARFIP2; WASF1; PAK1; RPS6KB1; nucleoside diphosphate; RAC1
- WASF1 promotes (+) actin filament organization (process)
- ARFIP2 promotes (+) actin filament organization (process)
- PLD1 promotes (+) phosphatidic acid metabolic process (process)
- p35/CDK5 activates or gives rise to (+) PAK1
- PAK1 activates or gives rise to (+) LIMK1
- LIMK1 inhibits (-) CFL1
- CFL1 promotes (+) actin filament depolymerization (process)
- actin filament depolymerization promotes (+) lamellipodium assembly (process); filopodium formation (process)